A KEGG organism pathway
Organism: Homo sapiens (human) (Eukaryotes > Animals > Mammals > Primates)

[Genes]
  SLC38A3 (10991): solute carrier family 38 member 3 [K13576]
  SLC25A10 (1468): solute carrier family 25 member 10 [K13577]
  ATP1B4 (23439): ATPase Na+/K+ transporting family member beta 4 [K01540]
  GLS2 (27165): glutaminase 2 [K01425; EC 3.5.1.2]
  GLS (2744): glutaminase [K01425; EC 3.5.1.2]
  GLUD1 (2746): glutamate dehydrogenase 1 [K00261; EC 1.4.1.3]
  GLUD2 (2747): glutamate dehydrogenase 2 [K00261; EC 1.4.1.3]
  AQP1 (358): aquaporin 1 (Colton blood group) [K09864]
  MDH1 (4190): malate dehydrogenase 1 [K00025; EC 1.1.1.37]
  ATP1A1 (476): ATPase Na+/K+ transporting subunit alpha 1 [K01539; EC 7.2.2.13]
  ATP1A2 (477): ATPase Na+/K+ transporting subunit alpha 2 [K01539; EC 7.2.2.13]
  ATP1A3 (478): ATPase Na+/K+ transporting subunit alpha 3 [K01539; EC 7.2.2.13]
  ATP1A4 (480): ATPase Na+/K+ transporting subunit alpha 4 [K01539; EC 7.2.2.13]
  ATP1B1 (481): ATPase Na+/K+ transporting subunit beta 1 [K01540]
  ATP1B2 (482): ATPase Na+/K+ transporting subunit beta 2 [K01540]
  ATP1B3 (483): ATPase Na+/K+ transporting subunit beta 3 [K01540]
  FXYD2 (486): FXYD domain containing ion transport regulator 2 [K01538]
  PCK1 (5105): phosphoenolpyruvate carboxykinase 1 [K01596; EC 4.1.1.32]
  PCK2 (5106): phosphoenolpyruvate carboxykinase 2, mitochondrial [K01596; EC 4.1.1.32]
  SLC9A3 (6550): solute carrier family 9 member A3 [K12040]
  CA2 (760): carbonic anhydrase 2 [K18245; EC 4.2.1.1]
  CA4 (762): carbonic anhydrase 4 [K18246; EC 4.2.1.1]
  SLC4A4 (8671): solute carrier family 4 member 4 [K13575]

[Compounds on the reference map, across all species]
H2O; CO2; Ammonia; L-Glutamate; 2-Oxoglutarate; Oxaloacetate; L-Glutamine; Phosphoenolpyruvate; H+; (S)-Malate; Potassium cation; alpha-D-Glucose; HCO3-; Cl-; Sodium cation; Carbonic acid; NH4OH

This pathway is Proximal tubule bicarbonate reclamation - Homo sapiens (human).
KEGG pathway hsa04964
Class: Organismal Systems > Excretory system

One of the major tasks of the renal proximal tubule (PT) is to secrete acid into the tubule lumen, thereby reabsorbing approximately 80% of the filtered bicarbonate (HCO3(-)), as well as generating "new HCO3(-)" for regulating blood pH. In the tubular lumen, filtered HCO3(-) combines with H(+) in a reaction catalyzed by CA IV. The CO2 thus produced rapidly diffuses into the tubular cells and is combined with water to produce intracellular H(+) and HCO3(-), catalyzed by soluble cytoplasmic CA II. HCO3(-) is then cotransported with Na(+) into blood via the NBC-1. The intracellular H(+) produced by CA II is secreted into the tubular lumen predominantly via the NHE-3. The PT creates the "new HCO3(-)" by taking glutamine and metabolizing it to two molecules each of NH4(+) and HCO3(-). The NH4(+) is excreted into the tubular lumen, and the HCO3(-) , which is "new HCO3(-) ," is returned to the blood, where it replaces the HCO3(-) lost earlier in the titration of nonvolatile acids.

[Drugs]
  Acetazolamide (JP19/USP/INN); Dichlorphenamide (USP); Brinzolamide (JAN/USP/INN); Dorzolamide hydrochloride (JP19/USP); Methazolamide (JAN/USP/INN); Acetazolamide sodium (JAN); Ethoxzolamide; Sezolamide hydrochloride (USAN); Dorzolamide (INN)

[Related pathways]
  Glycolysis / Gluconeogenesis; Citrate cycle (TCA cycle); Tight junction

[References]
  Koeppen BM. The kidney and acid-base regulation. Adv Physiol Educ 33:275-81 (2009) doi:10.1152/advan.00054.2009
  Boron WF. Acid-base transport by the renal proximal tubule. J Am Soc Nephrol 17:2368-82 (2006) doi:10.1681/ASN.2006060620
  Hayashi M. Physiology and pathophysiology of acid-base homeostasis in the kidney. Intern Med 37:221-5 (1998) PMID:9550618
  Wagner CA et al. Renal acid-base transport: old and new players. Nephron Physiol 103:p1-6 (2006) doi:10.1159/000090217
  Fry AC and Karet FE. Inherited renal acidoses. Physiology (Bethesda) 22:202-11 (2007) doi:10.1152/physiol.00044.2006
  Pereira PC et al. Molecular pathophysiology of renal tubular acidosis. Curr Genomics 10:51-9 (2009) doi:10.2174/138920209787581262
  Igarashi T et al. Unraveling the molecular pathogenesis of isolated proximal renal tubular acidosis. J Am Soc Nephrol 13:2171-7 (2002) doi:10.1097/01.ASN.0000025281.70901.30
  Alper SL. Genetic diseases of acid-base transporters. Annu Rev Physiol 64:899-923 (2002) doi:10.1146/annurev.physiol.64.092801.141759
  Unwin RJ and Capasso G. The renal tubular acidoses. J R Soc Med 94:221-5 (2001) doi:10.1177/014107680109400506
  Rodriguez-Soriano J. New insights into the pathogenesis of renal tubular acidosis--from functional to molecular studies. Pediatr Nephrol 14:1121-36 (2000) doi:10.1007/s004670000407
  Nowik M et al. Genome-wide gene expression profiling reveals renal genes regulated during metabolic acidosis. Physiol Genomics 32:322-34 (2008) doi:10.1152/physiolgenomics.00160.2007
  Curthoys NP. Role of mitochondrial glutaminase in rat renal glutamine metabolism. J Nutr 131:2491S-5S; discussion 2496S-7S (2001) doi:10.1093/jn/131.9.2491S
